a 1-O-alkyl-2-acetyl-sn-glycerol + a 1,2-diacyl-sn-glycero-3-phosphocholine = a 1-O-alkyl-2-acetyl-3-acyl-sn-glycerol + a monoacyl-sn-glycero-3-phosphocholine
Rhea reaction RHEA:44460

Left side:
- a 1-O-alkyl-2-acetyl-sn-glycerol [1-alkyl-2-acetyl-sn-glycerol]: CHEBI:16291; formula C5H9O4R, charge 0; SMILES *OC[C@H](CO)OC(C)=O
- a 1,2-diacyl-sn-glycero-3-phosphocholine [1,2-diacyl-sn-glycero-3-phosphocholine]: CHEBI:57643; formula C10H18NO8PR2, charge 0; SMILES [1*]C(=O)OC[C@H](COP(=O)([O-])OCC[N+](C)(C)C)OC([2*])=O
Right side:
- a 1-O-alkyl-2-acetyl-3-acyl-sn-glycerol [1-alkyl-2-acetyl-3-acyl-sn-glycerol]: CHEBI:17473; formula C6H8O5R2, charge 0; SMILES *OC[C@H](COC(*)=O)OC(C)=O
- a monoacyl-sn-glycero-3-phosphocholine [acyl-sn-glycero-3-phosphocholine]: CHEBI:84465; formula C9H19NO7PR, charge 0; SMILES *OC[C@H](COP(=O)([O-])OCC[N+](C)(C)C)O*
Reaction SMILES (left to right): *OC[C@H](CO)OC(C)=O.[1*]C(=O)OC[C@]([H])(COP(=O)([O-])OCC[N+](C)(C)C)OC([2*])=O>>*OC[C@H](COC(*)=O)OC(C)=O.*OC[C@H](COP(=O)([O-])OCC[N+](C)(C)C)O*
Status: approved, chemically balanced.
Specific form of: 1-O-alkyl-2-acetylglycerol + a 1,2-diacyl-sn-glycero-3-phosphocholine = 1-O-alkyl-2-acetyl-3-acylglycerol + a monoacyl-sn-glycero-3-phosphocholine (RHEA:44476)
General form of 3 reaction(s):
- 1-O-hexadecyl-2-acetyl-sn-glycerol + 1,2-di-(9Z-octadecenoyl)-sn-glycero-3-phosphocholine = 1-O-hexadecyl-2-acetyl-3-(9Z)-octadecenoyl-sn-glycerol + (9Z-octadecenoyl)-sn-glycero-3-phosphocholine (RHEA:38707)
- a 1-O-alkyl-2-acetyl-sn-glycerol + a 1,2-diacyl-sn-glycero-3-phosphocholine = a 1-O-alkyl-2-acetyl-3-acyl-sn-glycerol + a 2-acyl-sn-glycero-3-phosphocholine (RHEA:78023)
- a 1-O-alkyl-2-acetyl-sn-glycerol + a 1,2-diacyl-sn-glycero-3-phosphocholine = a 1-O-alkyl-2-acetyl-3-acyl-sn-glycerol + a 1-acyl-sn-glycero-3-phosphocholine (RHEA:78027)

Literature: PMID:16837646, PMID:17626977
